MNXR160831: Phosphatidylinositol specific phospholipase C (16:0/18:2(9Z,12Z))

Reaction: 1,2-Diacyl-sn-glycerol(16:0/18:2(9Z,12Z)) (MNXM1091513) + 1D-myo-inositol 1,4,5-trisphosphate (MNXM1103971) = 1-Phosphatidyl-1D-myo-inositol 4,5-bisphosphate(16:0/18:2(9Z,12Z)) (MNXM1093648) + H2O (WATER)
Not balanced or not checked.
Compounds:
- 1,2-Diacyl-sn-glycerol(16:0/18:2(9Z,12Z)) (MNXM1091513; biggM:12dgr160182n6)
- 1D-myo-inositol 1,4,5-trisphosphate (MNXM1103971; chebi:203600), C6H9O15P3, charge -6, SMILES O=P([O-])([O-])O[C@@H]1[C@H](O)[C@H](O)[C@@H](OP(=O)([O-])[O-])[C@H](OP(=O)([O-])[O-])[C@H]1O
- 1-Phosphatidyl-1D-myo-inositol 4,5-bisphosphate(16:0/18:2(9Z,12Z)) (MNXM1093648; biggM:pail45p160182n6)
- H2O (WATER; mnx:WATER), H2O, charge 0, SMILES [H]O[H]

The same reaction in each source database:
- BiGG PIPLC_PALM_LNA_c (Phosphatidylinositol specific phospholipase C (16:0/18:2(9Z,12Z))): H+ + 1D myo Inositol 1 4 5 trisphosphate C6H9O15P3 + 1,2-Diacyl-sn-glycerol(16:0/18:2(9Z,12Z)) = H2O H2O + 1-Phosphatidyl-1D-myo-inositol 4,5-bisphosphate(16:0/18:2(9Z,12Z))
